Candidate Homo sapiens genes, from OCR of the figure and alias matching: DAB2, EPS15, BIN1, HIP1, NUMB, VPS37A, TSG101, SNX1, CTNNB1, CITED2, ELK1, ELL, SSRP1

Caption: The scheme depicting the major compartments of the endocytic pathway and selected endocytic proteins participating in the transmission of signaling to the nucleus, by affecting the transcription machinery and/or the chromatin‐remodeling factors. Proteins with some oncogenic activities are shown in red, while proteins with known tumor‐suppressive functions are marked in green. See text and Table 1 for detailed description. RTKs, receptor tyrosine kinases; GPCRs, G protein‐coupled receptors.
Paper: Endocytic proteins in the regulation of nuclear signaling, transcription and tumorigenesis. Beata Pyrzynska, et al. Mol Oncol. 2009 Aug;3(4):321-338. PMC5527948, F1
Pathway figure: Scheme depicting the major compartments of the endocytic pathway and selected endocytic proteins participating in the transmission of signaling to the nucleus, by affecting the transcription machinery and/or the chromatin‐remodeling factors
